Curated chemical-gene interactions, Comparative Toxicogenomics Database
Organism: Mus musculus

The compound results in increased expression of protein:
- Crat (PMID 3590187)

Interactions in context:
- the compound results in increased expression of and results in increased activity of CYP4A10 protein (PMID 8722114)
- the compound promotes the reaction [EPHX1 protein results in increased metabolism of stilbene oxide] (PMID 2043152)
- the compound promotes the reaction [EPHX2 protein results in increased metabolism of stilbene oxide] (PMID 2043152)
- the compound promotes the reaction [EPHX2 protein results in increased metabolism of stilbene oxide analog] (PMID 2043152)

Compound: tridiphane (MeSH C051460)
